CBX8 (chromobox 8)
Homo sapiens, PhosphoSitePlus regulatory sites

Protein type: Transcription, coactivator/corepressor
UniProt: Q9HC52

Modified sites with a known effect (1):
- S196 phosphorylation: PSSPGDSsKKRGPKP | function: protein degradation | process: cell differentiation, induced; transcription, induced | PMID 34253692
